Curated chemical-gene interactions, Comparative Toxicogenomics Database
Organism: Bos taurus

Interactions in context:
- the compound results in decreased activity of and results in decreased phosphorylation of RPS6KB1 protein (PMID 16825603)

Compound: Pioglitazone (MeSH D000077205)
